One subsystem of iEcHS_1320, a genome-scale metabolic model of Escherichia coli HS: 9 reactions and 8 genes.

1. Aminoacetone:oxygen oxidoreductase(deaminating)(flavin-containing), EC 1.4.3.4, 1.4.3.21, 1.4.3.6
   Aminoacetone + H2O + O2 → Hydrogen peroxide + Methylglyoxal + Ammonium  (cytosol)

2. Aldose reductase (methylglyoxal), EC 1.1.1.-
   H+ + Methylglyoxal + NADPH → Acetol cytosol + NADP+  (cytosol)
   Genes: dkgA [EcHS_A3190] or dkgB [EcHS_A0211] or EcHS_A1866 or EcHS_A3180

3. Glyoxalase III, EC 4.2.1.130
   H2O + Methylglyoxal → H+ + D-Lactate  (cytosol)

4. D-Lactaldehyde:NAD+ 1-oxidoreductase, EC 1.1.1.79, 1.1.1.78
   H+ + Methylglyoxal + NADH → D-Lactaldehyde + NAD+  (cytosol)
   Genes: gldA [EcHS_A4180]

5. Lacaldehyde reductase (R-propane-1,2-diol forming), EC 1.1.1.77
   H+ + D-Lactaldehyde + NADH ⇌ (R)-Propane-1,2-diol + NAD+  (cytosol)

6. L-Lactaldehyde:NADP+ 1-oxidoreductase, EC 1.1.1.283, 1.2.1.49
   H+ + Methylglyoxal + NADPH → L-Lactaldehyde + NADP+  (cytosol)

7. Lactoylglutathione lyase, EC 4.4.1.5
   Reduced glutathione + Methylglyoxal → (R)-S-Lactoylglutathione  (cytosol)
   Genes: gloA [EcHS_A1728]

8. Hydroxyacylglutathione hydrolase, EC 3.1.2.6
   H2O + (R)-S-Lactoylglutathione → Reduced glutathione + H+ + D-Lactate  (cytosol)
   Genes: gloB [EcHS_A0216]

9. Methylglyoxal synthase, EC 4.2.3.3
   Dihydroxyacetone phosphate → Methylglyoxal + Phosphate  (cytosol)
   Genes: mgsA [EcHS_A1072]

Genes: dkgA, dkgB, EcHS_A1866, EcHS_A3180, gloB, gldA, gloA, mgsA

Subsystem: Methylglyoxal Metabolism